Study on the Effect of Oleic Acid-Induced Lipogenic Differentiation of Skeletal Muscle Satellite Cells in Yanbian Cattle and Related Mechanisms
Study on the Effect of Oleic Acid-Induced Lipogenic Differentiation of Skeletal Muscle Satellite Cells in Yanbian Cattle and Related Mechanisms. Bin Sun, et al. Animals (Basel). 2023 Dec;13(23). PMC10705325, F13

PPAR signaling pathway under the regulation of OA

Text mining of the figure suggests these Homo sapiens genes: PLTP, LPL, MMP1, UCP1, ILK, UBC, AQP7
